Rai1 (MGI:MGI:103291)
GO-CAM causal activity model. Organism: Mus musculus.

Annotated activities:
- Rai1 acts causally upstream of or within skeletal system development (results in development of nasal bone) [PMID 17273973]
- Rai1 acts causally upstream of or within regulation of transcription by RNA polymerase II [PMID 15746153]
- Rai1 acts causally upstream of or within negative regulation of multicellular organism growth [PMID 15746153]
- Rai1 acts causally upstream of or within skeletal system development (results in development of head bone) [PMID 15746153]
- Rai1 acts causally upstream of or within skeletal system development (results in development of head) [PMID 17273973]
Other statements:
- Rai1 (located in nucleus) [PMID 15746153]